iECO103_1326: Translation
Organism: Escherichia coli O103:H2 str. 12009
1 reaction and 1 gene.

1. Pseudouridylate synthase
   2 H+ + Alpha-D-Ribose 5-phosphate + Uracil => H2O + Pseudouridine 5 phosphate C9H11N2O9P  (cytosol)
   Genes: rluD [ECO103_3169]
   MetaNetX MNXR103310